A mathematical model

Component gastrointestinal_compartment
  values: A_dopa_b = 101 umole, ka_b = 2.11 per hour, Q = 0.828 liter per hour, f_H = 0.13
  F_H = 1 - CL_H / Q
  F_G = 0.244
  CL_H = f_H * CL_dopa_0
  F_b = F_H * F_G
  d(A_dopa_b)/dtime = (-ka_b) * A_dopa_b
Component body_compartment_L_dopa
  values: C_dopa_b = 0 uM, V_dopa = 0.496 liter
  d(C_dopa_b)/dtime = 1 / V_dopa * (ka_b * A_dopa_b * F_b - CL_dopa * C_dopa_b)
Component body_compartment_3_OMD
  values: C_OMD_b = 0 uM, CL_OMD_b = 0.012 liter per hour, V_OMD_b = 0.196 liter
  d(C_OMD_b)/dtime = 1 / V_OMD_b * (CL_COMT * C_dopa_b - CL_OMD_b * C_OMD_b)
Component L_dopa_clearance
  values: CL_dopa_0 = 0.823 liter per hour, C1_M = 0 uM, ki = 0.00246 uM
  CL_dopa = CL_AADC + CL_COMT + CL_REST
  CL_AADC = CL_AADC0 / (1 + C1_M / ki)
  CL_AADC0 = CL_dopa_0 * 0.69
  CL_COMT = CL_dopa_0 * 0.1
  CL_REST = CL_dopa_0 * 0.21

This is A pharmacokinetic model to predict the PK interaction of L-dopa and benserazide in rats. (CellML model).

Publication: PMID 11587490

This CellML model runs in PCenv, COR and OpenCell to recreate the published results (Figure 6). This model only describes the non-compartmental model of L-dopa handling, and does not adress benserazide metabolism.
PURPOSE: To study the PK interaction of L-dopa/benserazide in rats. METHODS: Male rats received a single oral dose of 80 mg/kg L-dopa or 20 mg/kg benserazide or 80/20 mg/kg L-dopa/benserazide. Based on plasma concentrations the kinetics of L-dopa, 3-O-methyldopa (3-OMD), benserazide, and its metabolite Ro 04-5127 were characterized by noncompartmental analysis and a compartmental model where total L-dopa clearance was the sum of the clearances mediated by amino-acid-decarboxylase (AADC), catechol-O-methyltransferase and other enzymes. In the model Ro 04-5127 inhibited competitively the L-dopa clearance by AADC. RESULTS: The coadministration of L-dopa/benserazide resulted in a major increase in systemic exposure to L-dopa and 3-OMD and a decrease in L-dopa clearance. The compartmental model allowed an adequate description of the observed L-dopa and 3-OMD concentrations in the absence and presence of benserazide. It had an advantage over noncompartmental analysis because it could describe the temporal change of inhibition and recovery of AADC. CONCLUSIONS: Our study is the first investigation where the kinetics of benserazide and Ro 04-5127 have been described by a compartmental model. The L-dopa/benserazide model allowed a mechanism-based view of the L-dopa/benserazide interaction and supports the hypothesis that Ro 04-5127 is the primary active metabolite of benserazide.
The original paper reference is cited below:
A pharmacokinetic model to predict the PK interaction of L-dopa and benserazide in rats, Susan Grange, Nicholas H. G. Holford, Theodor W. Guentert, 2001, Pharm Res., volume 18, 1174-1184. PubMed ID: 11587490